Relations of Homo sapiens NDUFA4L2 in Comparative Toxicogenomics Database, through Pathway Commons
Pathway Commons computed the links between genes from records about chemicals. Many just mean that two genes share a chemical or a treatment in the cited papers.

NDUFA4L2 has its expression controlled by TGFB1 [PMID 30165855].
NDUFA4L2 has its state changed by OGA.
NDUFA4L2 is affected by 17beta-estradiol [PMID 30165855]; 4,4'-sulfonyldiphenol [PMID 27685785]; 6alpha-methylprednisolone [PMID 19192274]; Arsenic [PMID 21291286]; N-Nitrosopyrrolidine [PMID 32234424]; Resveratrol [PMID 23557933]; acrylamide [PMID 32763439]; arsenite(3-) [PMID 23974009]; avobenzone [PMID 31016361]; azathioprine [PMID 19192274]; benzo[a]pyrene [PMID 27901495]; bisphenol A [PMID 31129395, 31601247, 32145629, 33476716]; chloropicrin [PMID 28476498]; cisplatin [PMID 27392435]; dexamethasone [PMID 25047013]; dioxygen [PMID 20042640, 26516004]; enzyme inhibitor [PMID 23301498]; fulvestrant [PMID 31601247]; methotrexate [PMID 19192274]; niclosamide [PMID 22576131, 36318118]; piroxicam [PMID 19192274]; prednisolone [PMID 19192274]; sodium arsenite [PMID 34032870]; sodium aurothiomalate [PMID 19192274]; sunitinib [PMID 31533062].